# micF

Organism: Escherichia coli K-12 MG1655
Source: RegulonDB 14.5
Location: 2313084-2313176, forward strand
Promoter sequences: the transcription start is the capital letter

Genes in order:
1. micF (b4439): small regulatory RNA MicF

Transcription units:
- micF, from promoter micFp1 (sigma70), start 0 from micF, sequence aagtatttgacagcactgaatgtcaaaacaaaaccttcactcgcaactagaataactcccGctatcatcattaactttatt; activated by OmpR-P, Rob, HU, SoxS, MarA; repressed by IHF, H-NS, Lrp, Lrp-L-leucine, AcrR. Strong evidence, PMID 2436145, 7519595, 2848006, 17426813, 22753060, 7679383, 8002608, 31540875.
- micF, from promoter micFp2 (sigma38), start 0 from micF, sequence aagtatttgacagcactgaatgtcaaaacaaaaccttcactcgcaactagaataactcccGctatcatcattaactttatt; activated by MarA, SoxS, HU, Rob, OmpR-P; repressed by AcrR, Lrp, Lrp-L-leucine, H-NS, IHF. Strong evidence, PMID 2436145, 7519595, 2848006, 17426813, 22753060, 7679383, 8002608, 31540875.
